Mutation-caused aberrant Htt to 26S proteasome-mediated protein degradation
KEGG network element N01061, Homo sapiens
Type: Variant

Definition:
HTT* -| 26S

Steps:
(1) HTT* inhibits 26S (PSMA6+PSMA2+PSMA4+PSMA7+PSMA8+PSMA5+PSMA1+PSMA3+PSMB6+PSMB7+PSMB3+PSMB2+PSMB5+PSMB1+PSMB4+PSMC2+PSMC1+PSMC4+PSMC6+PSMC3+PSMC5+PSMD2+PSMD1+PSMD3+PSMD9+PSMD12+PSMD11+PSMD6+PSMD7+PSMD13+PSMD4+PSMD14+PSMD8+ADRM1+SEM1).

Variants:
  3064v1 (HTT*)  HTT mutation

Genes:
  HTT; huntingtin (GeneID 3064)
  PSMA6; proteasome 20S subunit alpha 6 (GeneID 5687)
  PSMA2; proteasome 20S subunit alpha 2 (GeneID 5683)
  PSMA4; proteasome 20S subunit alpha 4 (GeneID 5685)
  PSMA7; proteasome 20S subunit alpha 7 (GeneID 5688)
  PSMA8; proteasome 20S subunit alpha 8 (GeneID 143471)
  PSMA5; proteasome 20S subunit alpha 5 (GeneID 5686)
  PSMA1; proteasome 20S subunit alpha 1 (GeneID 5682)
  PSMA3; proteasome 20S subunit alpha 3 (GeneID 5684)
  PSMB6; proteasome 20S subunit beta 6 (GeneID 5694)
  PSMB7; proteasome 20S subunit beta 7 (GeneID 5695)
  PSMB3; proteasome 20S subunit beta 3 (GeneID 5691)
  PSMB2; proteasome 20S subunit beta 2 (GeneID 5690)
  PSMB5; proteasome 20S subunit beta 5 (GeneID 5693)
  PSMB1; proteasome 20S subunit beta 1 (GeneID 5689)
  PSMB4; proteasome 20S subunit beta 4 (GeneID 5692)
  PSMC2; proteasome 26S subunit, ATPase 2 (GeneID 5701)
  PSMC1; proteasome 26S subunit, ATPase 1 (GeneID 5700)
  PSMC4; proteasome 26S subunit, ATPase 4 (GeneID 5704)
  PSMC6; proteasome 26S subunit, ATPase 6 (GeneID 5706)
  PSMC3; proteasome 26S subunit, ATPase 3 (GeneID 5702)
  PSMC5; proteasome 26S subunit, ATPase 5 (GeneID 5705)
  PSMD2; proteasome 26S subunit, non-ATPase 2 (GeneID 5708)
  PSMD1; proteasome 26S subunit, non-ATPase 1 (GeneID 5707)
  PSMD3; proteasome 26S subunit, non-ATPase 3 (GeneID 5709)
  PSMD9; proteasome 26S subunit, non-ATPase 9 (GeneID 5715)
  PSMD12; proteasome 26S subunit, non-ATPase 12 (GeneID 5718)
  PSMD11; proteasome 26S subunit, non-ATPase 11 (GeneID 5717)
  PSMD6; proteasome 26S subunit, non-ATPase 6 (GeneID 9861)
  PSMD7; proteasome 26S subunit, non-ATPase 7 (GeneID 5713)
  PSMD13; proteasome 26S subunit, non-ATPase 13 (GeneID 5719)
  PSMD4; proteasome 26S subunit, non-ATPase 4 (GeneID 5710)
  PSMD14; proteasome 26S subunit, non-ATPase 14 (GeneID 10213)
  PSMD8; proteasome 26S subunit, non-ATPase 8 (GeneID 5714)
  ADRM1; adhesion regulating molecule 1 (GeneID 11047)
  SEM1; SEM1 26S proteasome complex subunit (GeneID 7979)

Network maps:
  Huntington disease (nt06461)
  Pathways of neurodegeneration (nt06466)

Pathways:
  Huntington disease (hsa05016)

Diseases:
  Huntington disease (H00059)

References:
  Ross CA. Polyglutamine pathogenesis: emergence of unifying mechanisms for Huntington's disease and related disorders. Neuron 35:819-22 (2002) doi:10.1016/S0896-6273(02)00872-3
  Thibaudeau TA et al. A common mechanism of proteasome impairment by neurodegenerative disease-associated oligomers. Nat Commun 9:1097 (2018) doi:10.1038/s41467-018-03509-0
  Smith DM. Could a Common Mechanism of Protein Degradation Impairment Underlie Many Neurodegenerative Diseases? J Exp Neurosci 12:1179069518794675 (2018) doi:10.1177/1179069518794675
